Equation: (S)-indan-1-ol + NADP(+) = indan-1-one + NADPH + H(+)
Left side:
- (S)-indan-1-ol [(S)-(+)-1-indanol]: CHEBI:156384; formula C9H10O, charge 0; SMILES O[C@H]1CCc2ccccc21
- NADP(+) [NADP(3−)]: CHEBI:58349; formula C21H25N7O17P3, charge -3; SMILES NC(=O)c1ccc[n+]([C@@H]2O[C@H](COP(=O)([O-])OP(=O)([O-])OC[C@H]3O[C@@H](n4cnc5c(N)ncnc54)[C@H](OP(=O)([O-])[O-])[C@@H]3O)[C@@H](O)[C@H]2O)c1
Right side:
- indan-1-one: CHEBI:17404; formula C9H8O, charge 0; SMILES O=C1CCc2ccccc21
- NADPH [NADPH(4−)]: CHEBI:57783; formula C21H26N7O17P3, charge -4; SMILES NC(=O)C1=CN([C@@H]2O[C@H](COP(=O)([O-])OP(=O)([O-])OC[C@H]3O[C@@H](n4cnc5c(N)ncnc54)[C@H](OP(=O)([O-])[O-])[C@@H]3O)[C@@H](O)[C@H]2O)C=CC1
- H(+) [hydron]: CHEBI:15378; formula H, charge 1; SMILES [H+]
Reaction SMILES (left to right): O[C@H]1CCC2=CC=CC=C21.NC(=O)C1=CC=C[N+]([C@@H]2O[C@H](COP(=O)([O-])OP(=O)([O-])OC[C@H]3O[C@@H](N4C=NC5=C4N=CN=C5N)[C@H](OP(=O)([O-])[O-])[C@@H]3O)[C@@H](O)[C@H]2O)=C1>>O=C1CCC2=C1/C=C\C=C/2.NC(=O)C1=CN([C@@H]2O[C@H](COP(=O)([O-])OP(=O)([O-])OC[C@H]3O[C@@H](N4C=NC5=C4N=CN=C5N)[C@H](OP(=O)([O-])[O-])[C@@H]3O)[C@@H](O)[C@H]2O)C=CC1.[H+]
Status: approved, chemically balanced.
Specific form of: a secondary alcohol + NADP(+) = a ketone + NADPH + H(+) (RHEA:19257)

Enzymes curated in Swiss-Prot (5 proteins, 4 organisms):
- Homo sapiens (Human): AKR1C2 (P52895; experimental; PMID:15929998, PMID:9716498); AKR1C1 (Q04828; experimental; PMID:8573067)
- Macaca fascicularis (Crab-eating macaque) (Cynomolgus monkey): AKR1C1 (Q95JH7; by similarity)
- Macaca fuscata fuscata (Japanese macaque): AKR1C1 (Q95JH6; by similarity)
- Pongo abelii (Sumatran orangutan) (Pongo pygmaeus abelii): AKR1C1 (Q5REQ0; by similarity)

Literature: PMID:8573067, PMID:7766669, PMID:2559080, PMID:4397102

Enzyme classification: EC 1.1.1.112, indanol dehydrogenase
Gene Ontology function: GO:0004090 carbonyl reductase (NADPH) activity
Cross-references: MetaCyc INDANOL-DEHYDROGENASE-RXN; KEGG R03583
Rhea entry RHEA:16321.
